ANXA8 (Homo sapiens): relations recorded in Comparative Toxicogenomics Database

ANXA8 is affected by 3-isobutyl-1-methyl-7H-xanthine [PMID 16997883]; 4,4'-sulfonyldiphenol [PMID 31945527]; 8-Br-cAMP [PMID 16997883]; S-(1,2-dichlorovinyl)-L-cysteine [PMID 35811015]; aflatoxin B1 [PMID 27153756]; all-trans-retinoic acid [PMID 33167477]; benzylpenicillin [PMID 24737281]; butan-1-ol [PMID 29432896]; chloropicrin [PMID 26352163]; cobalt dichloride [PMID 19376846]; cytarabine [PMID 21198554]; dexamethasone [PMID 16997883]; ethanol [PMID 29432896]; isobutanol [PMID 29432896]; lipopolysaccharide [PMID 35811015]; paracetamol [PMID 29067470]; phenobarbital [PMID 19159669]; sulforaphane [PMID 31838189]; triclosan [PMID 30510588]; valproic acid [PMID 29154799].